Inflammatory Cytokine Production in Human Monocytes by cGMP and IRAK3
Modulation of Inflammatory Cytokine Production in Human Monocytes by cGMP and IRAK3. Trang H. Nguyen, et al. Int J Mol Sci. 2022 Mar;23(5):2552. PMC8909980, F6

Schematic of a proposed mechanism for the interaction of IRAK3 and cGMP to modulate inflammatory cytokine production in TLR4/IL1R signalling pathway. Activation of TLR4/IL1R by endotoxins such as LPS (indicated by stars) leads to the formation of myddosome complexes comprising MyD88, IRAK4 and IRAK1/IRAK2, then activates TRAF6, that transduces the signal to degrade IκBα (an NFκB inhibitor) and trigger nuclear translocation of the transcription factor NFκB containing p50 and RelA subunits. NFκB induces the transcription of inflammatory genes (TNF-α and IL-6), consequently leading to cytokine production. IRAK3 generates cGMP to create a nanoenvironment surrounding its protein interactome and inhibits the association of IRAK1 or 2 with TRAF6, thus suppressing the downstream cascade. Sub-nanomolar levels of cellular cGMP directly added via membrane permeable cGMP (mp-cGMP) or pharmacologically modulated using DEA NONOate (NO donor) or ODQ (a soluble GC inhibitor), lead to changes in NFκB activity and cytokine production. NO released from NO donor also stabilizes IκBα by inhibiting its degradation from NFκB, causing reduced NFκB activity []. Figure drawn in Adobe Illustrator, red stop ampel man from Wiki commons image downloaded 3 June 2020.

Candidate Homo sapiens genes, from OCR of the figure and alias matching: IRAK3, RELA, MYD88, IRAK4, IRAK1, TRAF6, TLR4, TNF, IL6
